Pathway figure: Exploiting Catabolite Repression and Stringent Response to Control Delay and Multimodality of Bioluminescence Signal by Metal Whole-Cell Biosensors: Interplay between Metal Bioavailability and Nutritional Medium Conditions
Paper: Exploiting Catabolite Repression and Stringent Response to Control Delay and Multimodality of Bioluminescence Signal by Metal Whole-Cell Biosensors: Interplay between Metal Bioavailability and Nutritional Medium Conditions. Eva Delatour, et al. Biosensors (Basel). 2022 May;12(5):327. PMC9139025, F8

Caption: Schematic representation of the mechanisms underlying sugar degradation and amino acids uptake/synthesis in E. coli at sufficiently large glucose concentrations (high x), which leads to peaks P1 and P2. Under such x-conditions, glucose is transported into the cell by the joint action of the EIIC-B and EIIA-P proteins, the main components of the sugar phosphotransferase system together with Hpr and EI (not shown in the figure for simplicity). The EIIA-P proteins transfer a phosphate group (acquired from phosphoenolpyruvate) to glucose, which enters the TCA cycle as acetyl-CoA after degradation in the Embden–Meyerhof–Parnas (EMP) or pentose phosphate pathway (PPP). This leads to the production of the energy required to sustain light production in the emission modes 1 and 2 (P1 and P2 signals, respectively). Acetate from glucose breakdown is then expelled from the cell. As a result, unphosphorylated EIIA becomes more abundant, inhibits adenylate cyclase, and lowers cAMP levels, which does not allow for both the formation of the cAMP/Crp complex and the transcriptional activation of acetate and xylose operons. Light emission corresponding to the P1 peak is thus partly determined by the concentration of bioavailable amino acids. When there is a lack of amino acids, cells reallocate resources for the synthesis of amino acids, leading to the P2 peak. Abbreviations: PE-P, phosphoenolpyruvate; Glc-6P, Glucose 6-phosphate; PPP, the pentose phosphate pathway; AcCoA, acetyl CoA; TCA cycle, tricarboxylic acid cycle; AC, adenylate cyclase; ATP, adenosine triphosphate; cAMP, cyclic adenosine monophosphate; A.A., amino acids.
